Category: AB hydrolase superfamily, ABHD16
Organism: Homo sapiens
Source: UniProt family, family

Members (2):
1. ABHD16A, ABHD16B